Variant: EDARADD mutation
KEGG variant 128178v1, Homo sapiens
Type: Loss of function
Gene: EDARADD  ectodysplasin-A receptor-associated adapter protein isoform A

## Variations
- mutations; OmimVar: 606603

## Networks
- TNF signaling (nt06516)

## Diseases
- Hypohidrotic ectodermal dysplasia (H00651)

## References
- Bal E et al. Autosomal dominant anhidrotic ectodermal dysplasias at the EDARADD locus. Hum Mutat 28:703-9 (2007) PMID:17354266
